Vesicular glutamate transporter 1 (gene SLC17A7, UniProt Q9P2U7, HMDBP03947, locus 19q13); also called Brain-specific Na(+)-dependent inorganic phosphate cotransporter, Solute carrier family 17 member 7, VGluT1

Organism: Homo sapiens
Location: Cytoplasmic vesicle; Membrane; Multi-pass membrane protein (Potential); secretory vesicle; Cell junction; synapse; synaptosome; synaptic vesicle membrane
General function: Involved in transmembrane transport
Specific function: Mediates the uptake of glutamate into synaptic vesicles at presynaptic nerve terminals of excitatory neural cells. May also mediate the transport of inorganic phosphate.
Domains: MFS_1 (PF07690)

Associated metabolites:
Sodium

Pathways:
Glutamatergic synapse (map04724); Nicotine addiction (map05033); Retrograde endocannabinoid signaling (map04723); Synaptic vesicle cycle (map04721)

Gene Ontology:
Biological process: long-term memory; neurotransmitter secretion; glutamate secretion; regulation of excitatory postsynaptic membrane potential; synaptic transmission, glutamatergic; sequestering of neurotransmitter; L-glutamate import
Cellular component: excitatory synapse; clathrin-sculpted glutamate transport vesicle membrane; synaptic vesicle membrane; integral to membrane; plasma membrane; presynaptic active zone; cell junction; neuron projection
Molecular function: sodium-dependent phosphate transmembrane transporter activity; L-glutamate transmembrane transporter activity; inorganic phosphate transmembrane transporter activity; sodium:inorganic phosphate symporter activity
Process: transmembrane transport; transport; establishment of localization

References:
PMID 15489334, PMID 10820226